PAF receptor
Class: G protein-coupled receptor
Family: Platelet-activating factor receptor
Genes: human PTAFR; mouse Ptafr; rat Ptafr

Ligands:
Endogenous: PAF (agonist, full agonist; pKi 7.5-7.9; human; PMID 1657923, 8798529)
Endogenous: PAF (agonist, full agonist; pIC50 8.2; human; PMID 7594622)
Approved drug: rupatadine (antagonist; pKi 5.4; human; PMID 16220969)
2-O-ethyl-PAF C-16 (agonist, full agonist; pIC50 7.7; human; PMID 7594622)
2-O-methyl-PAF C-18 (agonist, full agonist; pIC50 5.8; human; PMID 7594622)
[3H]PAF (agonist, full agonist; pKd 8.8-8.9; human; PMID 1657923, 11560941)
enantio PAF C-16 (agonist, full agonist; pIC50 5.0; human; PMID 7594622)
methylcarbamyl PAF (agonist, selective; unknown)
10-OBn-7α-F-gingkolide B (antagonist; pKi 7.0; mouse; PMID 12570381)
10-OBn-epi-ginkgolide C (antagonist; pKi 6.2; mouse; PMID 12570381)
10-OBn-ginkgolide B (antagonist; pKi 6.9; mouse; PMID 12570381)
10-OBn-ginkgolide C (antagonist; pKi 5.8; mouse; PMID 12570381)
7α-Cl-ginkgolide B (antagonist; pKi 7.0; mouse; PMID 12570381)
7α-F-ginkgolide B (antagonist; pKi 6.0; mouse; PMID 12570381)
7α-N3-ginkgolide B (antagonist; pKi 6.3; mouse; PMID 12570381)
7α-NH2-ginkgolide B (antagonist; pKi 5.1; mouse; PMID 12570381)
7α-NHEt-ginkgolide B (antagonist; pKi 5.8; mouse; PMID 12570381)
7α-NHMe-ginkgolide B (antagonist; pKi 6.2; mouse; PMID 12570381)
7α-OAc-ginkgolide B (antagonist; pKi 5.1; mouse; PMID 12570381)
7α-OCOCH2Ph-ginkgolide B (antagonist; pKi 5.6; mouse; PMID 12570381)
7-epi-ginkgolide C (antagonist; pKi 5.4; mouse; PMID 12570381)
ABT-299 (antagonist; pKi 9.5; human; PMID 8667228)
ABT-491 (antagonist, selective; pKi 9.2; human; PMID 9151941)
BN 50739 (antagonist; pKi 6.9; human; PMID 8380690)
CV-3988 (antagonist; pIC50 6.8; human; PMID 2986648)
CV-6209 (antagonist, selective; pIC50 8.1-8.3; human; PMID 1657923, 15922596)
L659989 (antagonist, selective; pKi 7.8; human; PMID 2841449)
PCA 4248 (antagonist; pA2 7.4; human; Displacement of [3H]PAF binding to polymorphonuclear cells.; PMID 2170626)
PCA 4248 (antagonist; pIC50 5.4; human; Inhibition of PAF-induced platelet aggregation.; PMID 2170626)
RP-52770 (antagonist; pKi 8.2; human; PMID 2831350)
SCH 37370 (antagonist; pIC50 6.2; human; PMID 10465415)
SCH 40338 (antagonist; pIC50 6.2; human; PMID 10465415)
SDZ 64-412 (antagonist; pIC50 7.2; human; PMID 3183958)
[3H]52770 RP (antagonist; pKd 8.4; human; PMID 2831350)
[3H]apafant (antagonist; pKd 7.4-8.0; human; PMID 1657923, 11560941, 7594622)
apafant (antagonist, selective; pKi 5.2-7.5; human; PMID 8798529, 8380690)
bepafant (antagonist; pIC50 3.6-6.5; human; Induction of apoptosis in human NB4 (acute promyelocytic leukemia) cells.; PMID 2170626)
bepafant (antagonist; pIC50 6.1-6.5; human; Inhibition of PAF-induced platelet or neutrophil aggregation.; PMID 2262914)
foropafant (antagonist, selective; pKi 10.3; human; PMID 8395255)
ginkgolide A (antagonist; pKi 5.8; mouse; PMID 12190325)
ginkgolide B (antagonist; pKi 6.1-6.2; mouse; PMID 12570381, 12190325)
ginkgolide C (antagonist; pKi 4.9; mouse; PMID 12190325)
ginkgolide J (antagonist; pKi 5.0; mouse; PMID 12190325)
israpafant (antagonist; pIC50 9.0; human; PMID 1657923)